Bendroflumethiazide
Mus musculus, Comparative Toxicogenomics Database, MeSH D001539

Bendroflumethiazide results in decreased activity of protein:
- Slc22a6, Slc22a8 (PMID 18216144)

Interactions in context:
- SLC22A6 protein results in increased secretion of Bendroflumethiazide (PMID 18216144)
- SLC22A8 protein results in increased secretion of Bendroflumethiazide (PMID 18216144)
